# mmu-miR-378a-3p

Organism: Mus musculus
Source: miRTarBase
Content: experimentally tested microRNA to target interactions; genes are those of the organism named

Repressed targets with strong evidence (5):
- Foxq1 (forkhead box Q1): Western blotting, qRT-PCR (site UGGUUUUUAACUUAGUCCAGA); PMID 36457036
- Gli3 (GLI-Kruppel family member GLI3): Luciferase reporter assay; PMID 27001906
- Mapk1 (mitogen-activated protein kinase 1): Luciferase reporter assay; PMID 25529446
- Nrf1 (nuclear respiratory factor 1): Luciferase reporter assay, qRT-PCR, Western blot (site agagugcuugugAAGUCCAGg); PMID 23818290
- Odc1 (ornithine decarboxylase, structural 1): Western blotting, qRT-PCR (site AGCUCUUGCCUGCAAGUUUAGC); PMID 36457036

Weak evidence from HITS-CLIP, PMID 21258322 (11):
- Scfd2 (Sec1 family domain containing 2)
- Tsn (translin)
- Kif15 (kinesin family member 15)
- Dkc1 (dyskeratosis congenita 1, dyskerin)
- Ercc6 (excision repair cross-complementing rodent repair deficiency, complementation group 6)
- Csf2rb (colony stimulating factor 2 receptor, beta, low-affinity (granulocyte-macrophage))
- Arhgef39 (Rho guanine nucleotide exchange factor 39)
- H2-T23 (histocompatibility 2, T region locus 23)
- Aoc3 (amine oxidase, copper containing 3)
- Il17rd (interleukin 17 receptor D)
- Zfp941 (zinc finger protein 941)

Weak evidence from HITS-CLIP, PMID 23142080 (2):
Tgfbr3 Stk32b

Weak evidence from HITS-CLIP, PMID 23597149 (2):
Polr2l Tnfrsf1b

Weak evidence from HITS-CLIP, PMID 25083871 (4):
- Cpox (coproporphyrinogen oxidase)
- Dnajb1 (DnaJ heat shock protein family (Hsp40) member B1)
- Il17re (interleukin 17 receptor E)
- Ncoa7 (nuclear receptor coactivator 7)
